An enzyme class
Reactions measured:
- ATP + RNA <-> Diphosphate + RNA
- GTP + RNA <-> Diphosphate + RNA
- UTP + RNA <-> Diphosphate + RNA
- CTP + RNA <-> Diphosphate + RNA
- NTP + RNA <-> Diphosphate + RNA

EC 2.7.7.6, DNA-directed RNA polymerase (SABIO-RK enzyme)
Other names: nucleoside-triphosphate:RNA nucleotidyltransferase (DNA-directed); RNA polymerase; RNA nucleotidyltransferase (DNA-directed); RNA polymerase I; RNA polymerase II; RNA polymerase III; RNA nucleotidyltransferase (DNA-directed); C RNA formation factors; deoxyribonucleic acid-dependent ribonucleic acid polymerase; DNA-dependent ribonucleate nucleotidyltransferase; DNA-dependent RNA nucleotidyltransferase; DNA-dependent RNA polymerase; ribonucleate nucleotidyltransferase; ribonucleate polymerase; C ribonucleic acid formation factors; ibonucleic acid nucleotidyltransferase; ribonucleic acid polymerase; ribonucleic acid transcriptase; ribonucleic polymerase; ribonucleic transcriptase; C RNA formation factors; RNA nucleotidyltransferase; RNA transcriptase; transcriptase
Class: Transferases > Transferring phosphorous-containing groups > Nucleotidyltransferases